CDP-diacylglycerol--glycerol-3-phosphate 3-phosphatidyltransferase, mitochondrial (gene PGS1, UniProt Q2KJ28, BMDBP00078) (part 15 of 16)

Organism: Bos taurus

Pathways
Cardiolipin Biosynthesis CL(22:5(4Z,7Z,10Z,13Z,16Z)/22:5(4Z,7Z,10Z,13Z,16Z)/22:6(4Z,7Z,10Z,13Z,16Z,19Z)/22:6(4Z,7Z,10Z,13Z,16Z,19Z)) (SMP0080192); Cardiolipin Biosynthesis CL(22:5(4Z,7Z,10Z,13Z,16Z)/22:5(7Z,10Z,13Z,16Z,19Z)/22:5(4Z,7Z,10Z,13Z,16Z)/22:5(7Z,10Z,13Z,16Z,19Z)) (SMP0080193); Cardiolipin Biosynthesis CL(22:5(4Z,7Z,10Z,13Z,16Z)/22:5(7Z,10Z,13Z,16Z,19Z)/22:5(4Z,7Z,10Z,13Z,16Z)/22:6(4Z,7Z,10Z,13Z,16Z,19Z)) (SMP0080194); Cardiolipin Biosynthesis CL(22:5(4Z,7Z,10Z,13Z,16Z)/22:5(7Z,10Z,13Z,16Z,19Z)/22:5(7Z,10Z,13Z,16Z,19Z)/16:0) (SMP0080195); Cardiolipin Biosynthesis CL(22:5(4Z,7Z,10Z,13Z,16Z)/22:5(7Z,10Z,13Z,16Z,19Z)/22:5(7Z,10Z,13Z,16Z,19Z)/16:1(9Z)) (SMP0080196); Cardiolipin Biosynthesis CL(22:5(4Z,7Z,10Z,13Z,16Z)/22:5(7Z,10Z,13Z,16Z,19Z)/22:5(7Z,10Z,13Z,16Z,19Z)/18:0) (SMP0080197); Cardiolipin Biosynthesis CL(22:5(4Z,7Z,10Z,13Z,16Z)/22:5(7Z,10Z,13Z,16Z,19Z)/22:5(7Z,10Z,13Z,16Z,19Z)/18:1(11Z)) (SMP0080198); Cardiolipin Biosynthesis CL(22:5(4Z,7Z,10Z,13Z,16Z)/22:5(7Z,10Z,13Z,16Z,19Z)/22:5(7Z,10Z,13Z,16Z,19Z)/18:1(9Z)) (SMP0080199); Cardiolipin Biosynthesis CL(22:5(4Z,7Z,10Z,13Z,16Z)/22:5(7Z,10Z,13Z,16Z,19Z)/22:5(7Z,10Z,13Z,16Z,19Z)/18:2(9Z,12Z)) (SMP0080200); Cardiolipin Biosynthesis CL(22:5(4Z,7Z,10Z,13Z,16Z)/22:5(7Z,10Z,13Z,16Z,19Z)/22:5(7Z,10Z,13Z,16Z,19Z)/20:4(5Z,8Z,11Z,14Z)) (SMP0080201); Cardiolipin Biosynthesis CL(22:5(4Z,7Z,10Z,13Z,16Z)/22:5(7Z,10Z,13Z,16Z,19Z)/22:5(7Z,10Z,13Z,16Z,19Z)/22:5(4Z,7Z,10Z,13Z,16Z)) (SMP0080202); Cardiolipin Biosynthesis CL(22:5(4Z,7Z,10Z,13Z,16Z)/22:5(7Z,10Z,13Z,16Z,19Z)/22:5(7Z,10Z,13Z,16Z,19Z)/22:5(7Z,10Z,13Z,16Z,19Z)) (SMP0080203); Cardiolipin Biosynthesis CL(22:5(4Z,7Z,10Z,13Z,16Z)/22:5(7Z,10Z,13Z,16Z,19Z)/22:5(7Z,10Z,13Z,16Z,19Z)/22:6(4Z,7Z,10Z,13Z,16Z,19Z)) (SMP0080204); Cardiolipin Biosynthesis CL(22:5(4Z,7Z,10Z,13Z,16Z)/22:5(7Z,10Z,13Z,16Z,19Z)/22:6(4Z,7Z,10Z,13Z,16Z,19Z)/16:0) (SMP0080205); Cardiolipin Biosynthesis CL(22:5(4Z,7Z,10Z,13Z,16Z)/22:5(7Z,10Z,13Z,16Z,19Z)/22:6(4Z,7Z,10Z,13Z,16Z,19Z)/16:1(9Z)) (SMP0080206); Cardiolipin Biosynthesis CL(22:5(4Z,7Z,10Z,13Z,16Z)/22:5(7Z,10Z,13Z,16Z,19Z)/22:6(4Z,7Z,10Z,13Z,16Z,19Z)/18:0) (SMP0080207); Cardiolipin Biosynthesis CL(22:5(4Z,7Z,10Z,13Z,16Z)/22:5(7Z,10Z,13Z,16Z,19Z)/22:6(4Z,7Z,10Z,13Z,16Z,19Z)/18:1(11Z)) (SMP0080208); Cardiolipin Biosynthesis CL(22:5(4Z,7Z,10Z,13Z,16Z)/22:5(7Z,10Z,13Z,16Z,19Z)/22:6(4Z,7Z,10Z,13Z,16Z,19Z)/18:1(9Z)) (SMP0080209); Cardiolipin Biosynthesis CL(22:5(4Z,7Z,10Z,13Z,16Z)/22:5(7Z,10Z,13Z,16Z,19Z)/22:6(4Z,7Z,10Z,13Z,16Z,19Z)/18:2(9Z,12Z)) (SMP0080210); Cardiolipin Biosynthesis CL(22:5(4Z,7Z,10Z,13Z,16Z)/22:5(7Z,10Z,13Z,16Z,19Z)/22:6(4Z,7Z,10Z,13Z,16Z,19Z)/20:4(5Z,8Z,11Z,14Z)) (SMP0080211); Cardiolipin Biosynthesis CL(22:5(4Z,7Z,10Z,13Z,16Z)/22:5(7Z,10Z,13Z,16Z,19Z)/22:6(4Z,7Z,10Z,13Z,16Z,19Z)/22:5(4Z,7Z,10Z,13Z,16Z)) (SMP0080212); Cardiolipin Biosynthesis CL(22:5(4Z,7Z,10Z,13Z,16Z)/22:5(7Z,10Z,13Z,16Z,19Z)/22:6(4Z,7Z,10Z,13Z,16Z,19Z)/22:5(7Z,10Z,13Z,16Z,19Z)) (SMP0080213); Cardiolipin Biosynthesis CL(22:5(4Z,7Z,10Z,13Z,16Z)/22:5(7Z,10Z,13Z,16Z,19Z)/22:6(4Z,7Z,10Z,13Z,16Z,19Z)/22:6(4Z,7Z,10Z,13Z,16Z,19Z)) (SMP0080214); Cardiolipin Biosynthesis CL(22:5(4Z,7Z,10Z,13Z,16Z)/22:6(4Z,7Z,10Z,13Z,16Z,19Z)/22:5(4Z,7Z,10Z,13Z,16Z)/22:6(4Z,7Z,10Z,13Z,16Z,19Z)) (SMP0080215); Cardiolipin Biosynthesis CL(22:5(4Z,7Z,10Z,13Z,16Z)/22:6(4Z,7Z,10Z,13Z,16Z,19Z)/22:5(7Z,10Z,13Z,16Z,19Z)/16:0) (SMP0080216); Cardiolipin Biosynthesis CL(22:5(4Z,7Z,10Z,13Z,16Z)/22:6(4Z,7Z,10Z,13Z,16Z,19Z)/22:5(7Z,10Z,13Z,16Z,19Z)/16:1(9Z)) (SMP0080217); Cardiolipin Biosynthesis CL(22:5(4Z,7Z,10Z,13Z,16Z)/22:6(4Z,7Z,10Z,13Z,16Z,19Z)/22:5(7Z,10Z,13Z,16Z,19Z)/18:0) (SMP0080218); Cardiolipin Biosynthesis CL(22:5(4Z,7Z,10Z,13Z,16Z)/22:6(4Z,7Z,10Z,13Z,16Z,19Z)/22:5(7Z,10Z,13Z,16Z,19Z)/18:1(11Z)) (SMP0080219); Cardiolipin Biosynthesis CL(22:5(4Z,7Z,10Z,13Z,16Z)/22:6(4Z,7Z,10Z,13Z,16Z,19Z)/22:5(7Z,10Z,13Z,16Z,19Z)/18:1(9Z)) (SMP0080220); Cardiolipin Biosynthesis CL(22:5(4Z,7Z,10Z,13Z,16Z)/22:6(4Z,7Z,10Z,13Z,16Z,19Z)/22:5(7Z,10Z,13Z,16Z,19Z)/18:2(9Z,12Z)) (SMP0080221); Cardiolipin Biosynthesis CL(22:5(4Z,7Z,10Z,13Z,16Z)/22:6(4Z,7Z,10Z,13Z,16Z,19Z)/22:5(7Z,10Z,13Z,16Z,19Z)/20:4(5Z,8Z,11Z,14Z)) (SMP0080222); Cardiolipin Biosynthesis CL(22:5(4Z,7Z,10Z,13Z,16Z)/22:6(4Z,7Z,10Z,13Z,16Z,19Z)/22:5(7Z,10Z,13Z,16Z,19Z)/22:5(4Z,7Z,10Z,13Z,16Z)) (SMP0080223); Cardiolipin Biosynthesis CL(22:5(4Z,7Z,10Z,13Z,16Z)/22:6(4Z,7Z,10Z,13Z,16Z,19Z)/22:5(7Z,10Z,13Z,16Z,19Z)/22:5(7Z,10Z,13Z,16Z,19Z)) (SMP0080224); Cardiolipin Biosynthesis CL(22:5(4Z,7Z,10Z,13Z,16Z)/22:6(4Z,7Z,10Z,13Z,16Z,19Z)/22:5(7Z,10Z,13Z,16Z,19Z)/22:6(4Z,7Z,10Z,13Z,16Z,19Z)) (SMP0080225); Cardiolipin Biosynthesis CL(22:5(4Z,7Z,10Z,13Z,16Z)/22:6(4Z,7Z,10Z,13Z,16Z,19Z)/22:6(4Z,7Z,10Z,13Z,16Z,19Z)/16:0) (SMP0080226); Cardiolipin Biosynthesis CL(22:5(4Z,7Z,10Z,13Z,16Z)/22:6(4Z,7Z,10Z,13Z,16Z,19Z)/22:6(4Z,7Z,10Z,13Z,16Z,19Z)/16:1(9Z)) (SMP0080227); Cardiolipin Biosynthesis CL(22:5(4Z,7Z,10Z,13Z,16Z)/22:6(4Z,7Z,10Z,13Z,16Z,19Z)/22:6(4Z,7Z,10Z,13Z,16Z,19Z)/18:0) (SMP0080228); Cardiolipin Biosynthesis CL(22:5(4Z,7Z,10Z,13Z,16Z)/22:6(4Z,7Z,10Z,13Z,16Z,19Z)/22:6(4Z,7Z,10Z,13Z,16Z,19Z)/18:1(11Z)) (SMP0080229); Cardiolipin Biosynthesis CL(22:5(4Z,7Z,10Z,13Z,16Z)/22:6(4Z,7Z,10Z,13Z,16Z,19Z)/22:6(4Z,7Z,10Z,13Z,16Z,19Z)/18:1(9Z)) (SMP0080230); Cardiolipin Biosynthesis CL(22:5(4Z,7Z,10Z,13Z,16Z)/22:6(4Z,7Z,10Z,13Z,16Z,19Z)/22:6(4Z,7Z,10Z,13Z,16Z,19Z)/18:2(9Z,12Z)) (SMP0080231); Cardiolipin Biosynthesis CL(22:5(4Z,7Z,10Z,13Z,16Z)/22:6(4Z,7Z,10Z,13Z,16Z,19Z)/22:6(4Z,7Z,10Z,13Z,16Z,19Z)/20:4(5Z,8Z,11Z,14Z)) (SMP0080232); Cardiolipin Biosynthesis CL(22:5(4Z,7Z,10Z,13Z,16Z)/22:6(4Z,7Z,10Z,13Z,16Z,19Z)/22:6(4Z,7Z,10Z,13Z,16Z,19Z)/22:5(4Z,7Z,10Z,13Z,16Z)) (SMP0080233); Cardiolipin Biosynthesis CL(22:5(4Z,7Z,10Z,13Z,16Z)/22:6(4Z,7Z,10Z,13Z,16Z,19Z)/22:6(4Z,7Z,10Z,13Z,16Z,19Z)/22:5(7Z,10Z,13Z,16Z,19Z)) (SMP0080234); Cardiolipin Biosynthesis CL(22:5(4Z,7Z,10Z,13Z,16Z)/22:6(4Z,7Z,10Z,13Z,16Z,19Z)/22:6(4Z,7Z,10Z,13Z,16Z,19Z)/22:6(4Z,7Z,10Z,13Z,16Z,19Z)) (SMP0080235); Cardiolipin Biosynthesis CL(22:5(7Z,10Z,13Z,16Z,19Z)/16:0/22:5(7Z,10Z,13Z,16Z,19Z)/16:0) (SMP0080236); Cardiolipin Biosynthesis CL(22:5(7Z,10Z,13Z,16Z,19Z)/16:0/22:5(7Z,10Z,13Z,16Z,19Z)/16:1(9Z)) (SMP0080237); Cardiolipin Biosynthesis CL(22:5(7Z,10Z,13Z,16Z,19Z)/16:0/22:5(7Z,10Z,13Z,16Z,19Z)/18:0) (SMP0080238); Cardiolipin Biosynthesis CL(22:5(7Z,10Z,13Z,16Z,19Z)/16:0/22:5(7Z,10Z,13Z,16Z,19Z)/18:1(11Z)) (SMP0080239); Cardiolipin Biosynthesis CL(22:5(7Z,10Z,13Z,16Z,19Z)/16:0/22:5(7Z,10Z,13Z,16Z,19Z)/18:1(9Z)) (SMP0080240); Cardiolipin Biosynthesis CL(22:5(7Z,10Z,13Z,16Z,19Z)/16:0/22:5(7Z,10Z,13Z,16Z,19Z)/18:2(9Z,12Z)) (SMP0080241); Cardiolipin Biosynthesis CL(22:5(7Z,10Z,13Z,16Z,19Z)/16:0/22:5(7Z,10Z,13Z,16Z,19Z)/20:4(5Z,8Z,11Z,14Z)) (SMP0080242); Cardiolipin Biosynthesis CL(22:5(7Z,10Z,13Z,16Z,19Z)/16:0/22:5(7Z,10Z,13Z,16Z,19Z)/22:5(4Z,7Z,10Z,13Z,16Z)) (SMP0080243); Cardiolipin Biosynthesis CL(22:5(7Z,10Z,13Z,16Z,19Z)/16:0/22:5(7Z,10Z,13Z,16Z,19Z)/22:5(7Z,10Z,13Z,16Z,19Z)) (SMP0080244); Cardiolipin Biosynthesis CL(22:5(7Z,10Z,13Z,16Z,19Z)/16:0/22:5(7Z,10Z,13Z,16Z,19Z)/22:6(4Z,7Z,10Z,13Z,16Z,19Z)) (SMP0080245); Cardiolipin Biosynthesis CL(22:5(7Z,10Z,13Z,16Z,19Z)/16:0/22:6(4Z,7Z,10Z,13Z,16Z,19Z)/16:0) (SMP0080246); Cardiolipin Biosynthesis CL(22:5(7Z,10Z,13Z,16Z,19Z)/16:0/22:6(4Z,7Z,10Z,13Z,16Z,19Z)/22:5(4Z,7Z,10Z,13Z,16Z)) (SMP0080247); Cardiolipin Biosynthesis CL(22:5(7Z,10Z,13Z,16Z,19Z)/16:0/22:6(4Z,7Z,10Z,13Z,16Z,19Z)/22:5(7Z,10Z,13Z,16Z,19Z)) (SMP0080248); Cardiolipin Biosynthesis CL(22:5(7Z,10Z,13Z,16Z,19Z)/16:0/22:6(4Z,7Z,10Z,13Z,16Z,19Z)/22:6(4Z,7Z,10Z,13Z,16Z,19Z)) (SMP0080249); Cardiolipin Biosynthesis CL(22:5(7Z,10Z,13Z,16Z,19Z)/16:1(9Z)/22:5(7Z,10Z,13Z,16Z,19Z)/16:1(9Z)) (SMP0080250); Cardiolipin Biosynthesis CL(22:5(7Z,10Z,13Z,16Z,19Z)/16:1(9Z)/22:5(7Z,10Z,13Z,16Z,19Z)/18:1(11Z)) (SMP0080251); Cardiolipin Biosynthesis CL(22:5(7Z,10Z,13Z,16Z,19Z)/16:1(9Z)/22:5(7Z,10Z,13Z,16Z,19Z)/18:1(9Z)) (SMP0080252); Cardiolipin Biosynthesis CL(22:5(7Z,10Z,13Z,16Z,19Z)/16:1(9Z)/22:5(7Z,10Z,13Z,16Z,19Z)/18:2(9Z,12Z)) (SMP0080253); Cardiolipin Biosynthesis CL(22:5(7Z,10Z,13Z,16Z,19Z)/16:1(9Z)/22:5(7Z,10Z,13Z,16Z,19Z)/20:4(5Z,8Z,11Z,14Z)) (SMP0080254); Cardiolipin Biosynthesis CL(22:5(7Z,10Z,13Z,16Z,19Z)/16:1(9Z)/22:5(7Z,10Z,13Z,16Z,19Z)/22:5(4Z,7Z,10Z,13Z,16Z)) (SMP0080255); Cardiolipin Biosynthesis CL(22:5(7Z,10Z,13Z,16Z,19Z)/16:1(9Z)/22:5(7Z,10Z,13Z,16Z,19Z)/22:5(7Z,10Z,13Z,16Z,19Z)) (SMP0080256); Cardiolipin Biosynthesis CL(22:5(7Z,10Z,13Z,16Z,19Z)/16:1(9Z)/22:5(7Z,10Z,13Z,16Z,19Z)/22:6(4Z,7Z,10Z,13Z,16Z,19Z)) (SMP0080257); Cardiolipin Biosynthesis CL(22:5(7Z,10Z,13Z,16Z,19Z)/16:1(9Z)/22:6(4Z,7Z,10Z,13Z,16Z,19Z)/16:1(9Z)) (SMP0080258); Cardiolipin Biosynthesis CL(22:5(7Z,10Z,13Z,16Z,19Z)/16:1(9Z)/22:6(4Z,7Z,10Z,13Z,16Z,19Z)/22:5(4Z,7Z,10Z,13Z,16Z)) (SMP0080259); Cardiolipin Biosynthesis CL(22:5(7Z,10Z,13Z,16Z,19Z)/16:1(9Z)/22:6(4Z,7Z,10Z,13Z,16Z,19Z)/22:5(7Z,10Z,13Z,16Z,19Z)) (SMP0080260); Cardiolipin Biosynthesis CL(22:5(7Z,10Z,13Z,16Z,19Z)/16:1(9Z)/22:6(4Z,7Z,10Z,13Z,16Z,19Z)/22:6(4Z,7Z,10Z,13Z,16Z,19Z)) (SMP0080261); Cardiolipin Biosynthesis CL(22:5(7Z,10Z,13Z,16Z,19Z)/18:0/22:5(7Z,10Z,13Z,16Z,19Z)/16:1(9Z)) (SMP0080262); Cardiolipin Biosynthesis CL(22:5(7Z,10Z,13Z,16Z,19Z)/18:0/22:5(7Z,10Z,13Z,16Z,19Z)/18:0) (SMP0080263); Cardiolipin Biosynthesis CL(22:5(7Z,10Z,13Z,16Z,19Z)/18:0/22:5(7Z,10Z,13Z,16Z,19Z)/18:1(11Z)) (SMP0080264); Cardiolipin Biosynthesis CL(22:5(7Z,10Z,13Z,16Z,19Z)/18:0/22:5(7Z,10Z,13Z,16Z,19Z)/18:1(9Z)) (SMP0080265); Cardiolipin Biosynthesis CL(22:5(7Z,10Z,13Z,16Z,19Z)/18:0/22:5(7Z,10Z,13Z,16Z,19Z)/18:2(9Z,12Z)) (SMP0080266); Cardiolipin Biosynthesis CL(22:5(7Z,10Z,13Z,16Z,19Z)/18:0/22:5(7Z,10Z,13Z,16Z,19Z)/20:4(5Z,8Z,11Z,14Z)) (SMP0080267); Cardiolipin Biosynthesis CL(22:5(7Z,10Z,13Z,16Z,19Z)/18:0/22:5(7Z,10Z,13Z,16Z,19Z)/22:5(4Z,7Z,10Z,13Z,16Z)) (SMP0080268); Cardiolipin Biosynthesis CL(22:5(7Z,10Z,13Z,16Z,19Z)/18:0/22:5(7Z,10Z,13Z,16Z,19Z)/22:5(7Z,10Z,13Z,16Z,19Z)) (SMP0080269); Cardiolipin Biosynthesis CL(22:5(7Z,10Z,13Z,16Z,19Z)/18:0/22:5(7Z,10Z,13Z,16Z,19Z)/22:6(4Z,7Z,10Z,13Z,16Z,19Z)) (SMP0080270); Cardiolipin Biosynthesis CL(22:5(7Z,10Z,13Z,16Z,19Z)/18:0/22:6(4Z,7Z,10Z,13Z,16Z,19Z)/18:0) (SMP0080271); Cardiolipin Biosynthesis CL(22:5(7Z,10Z,13Z,16Z,19Z)/18:0/22:6(4Z,7Z,10Z,13Z,16Z,19Z)/22:5(4Z,7Z,10Z,13Z,16Z)) (SMP0080272); Cardiolipin Biosynthesis CL(22:5(7Z,10Z,13Z,16Z,19Z)/18:0/22:6(4Z,7Z,10Z,13Z,16Z,19Z)/22:5(7Z,10Z,13Z,16Z,19Z)) (SMP0080273); Cardiolipin Biosynthesis CL(22:5(7Z,10Z,13Z,16Z,19Z)/18:0/22:6(4Z,7Z,10Z,13Z,16Z,19Z)/22:6(4Z,7Z,10Z,13Z,16Z,19Z)) (SMP0080274); Cardiolipin Biosynthesis CL(22:5(7Z,10Z,13Z,16Z,19Z)/18:1(11Z)/22:5(7Z,10Z,13Z,16Z,19Z)/18:1(11Z)) (SMP0080275); Cardiolipin Biosynthesis CL(22:5(7Z,10Z,13Z,16Z,19Z)/18:1(11Z)/22:5(7Z,10Z,13Z,16Z,19Z)/18:1(9Z)) (SMP0080276); Cardiolipin Biosynthesis CL(22:5(7Z,10Z,13Z,16Z,19Z)/18:1(11Z)/22:5(7Z,10Z,13Z,16Z,19Z)/18:2(9Z,12Z)) (SMP0080277); Cardiolipin Biosynthesis CL(22:5(7Z,10Z,13Z,16Z,19Z)/18:1(11Z)/22:5(7Z,10Z,13Z,16Z,19Z)/20:4(5Z,8Z,11Z,14Z)) (SMP0080278); Cardiolipin Biosynthesis CL(22:5(7Z,10Z,13Z,16Z,19Z)/18:1(11Z)/22:5(7Z,10Z,13Z,16Z,19Z)/22:5(4Z,7Z,10Z,13Z,16Z)) (SMP0080279); Cardiolipin Biosynthesis CL(22:5(7Z,10Z,13Z,16Z,19Z)/18:1(11Z)/22:5(7Z,10Z,13Z,16Z,19Z)/22:5(7Z,10Z,13Z,16Z,19Z)) (SMP0080280); Cardiolipin Biosynthesis CL(22:5(7Z,10Z,13Z,16Z,19Z)/18:1(11Z)/22:5(7Z,10Z,13Z,16Z,19Z)/22:6(4Z,7Z,10Z,13Z,16Z,19Z)) (SMP0080281); Cardiolipin Biosynthesis CL(22:5(7Z,10Z,13Z,16Z,19Z)/18:1(11Z)/22:6(4Z,7Z,10Z,13Z,16Z,19Z)/18:1(11Z)) (SMP0080282); Cardiolipin Biosynthesis CL(22:5(7Z,10Z,13Z,16Z,19Z)/18:1(11Z)/22:6(4Z,7Z,10Z,13Z,16Z,19Z)/18:1(9Z)) (SMP0080283); Cardiolipin Biosynthesis CL(22:5(7Z,10Z,13Z,16Z,19Z)/18:1(11Z)/22:6(4Z,7Z,10Z,13Z,16Z,19Z)/22:5(4Z,7Z,10Z,13Z,16Z)) (SMP0080284); Cardiolipin Biosynthesis CL(22:5(7Z,10Z,13Z,16Z,19Z)/18:1(11Z)/22:6(4Z,7Z,10Z,13Z,16Z,19Z)/22:5(7Z,10Z,13Z,16Z,19Z)) (SMP0080285); Cardiolipin Biosynthesis CL(22:5(7Z,10Z,13Z,16Z,19Z)/18:1(11Z)/22:6(4Z,7Z,10Z,13Z,16Z,19Z)/22:6(4Z,7Z,10Z,13Z,16Z,19Z)) (SMP0080286); Cardiolipin Biosynthesis CL(22:5(7Z,10Z,13Z,16Z,19Z)/18:1(9Z)/22:5(7Z,10Z,13Z,16Z,19Z)/18:1(9Z)) (SMP0080287); Cardiolipin Biosynthesis CL(22:5(7Z,10Z,13Z,16Z,19Z)/18:1(9Z)/22:5(7Z,10Z,13Z,16Z,19Z)/18:2(9Z,12Z)) (SMP0080288); Cardiolipin Biosynthesis CL(22:5(7Z,10Z,13Z,16Z,19Z)/18:1(9Z)/22:5(7Z,10Z,13Z,16Z,19Z)/20:4(5Z,8Z,11Z,14Z)) (SMP0080289); Cardiolipin Biosynthesis CL(22:5(7Z,10Z,13Z,16Z,19Z)/18:1(9Z)/22:5(7Z,10Z,13Z,16Z,19Z)/22:5(4Z,7Z,10Z,13Z,16Z)) (SMP0080290); Cardiolipin Biosynthesis CL(22:5(7Z,10Z,13Z,16Z,19Z)/18:1(9Z)/22:5(7Z,10Z,13Z,16Z,19Z)/22:5(7Z,10Z,13Z,16Z,19Z)) (SMP0080291); Cardiolipin Biosynthesis CL(22:5(7Z,10Z,13Z,16Z,19Z)/18:1(9Z)/22:5(7Z,10Z,13Z,16Z,19Z)/22:6(4Z,7Z,10Z,13Z,16Z,19Z)) (SMP0080292); Cardiolipin Biosynthesis CL(22:5(7Z,10Z,13Z,16Z,19Z)/18:1(9Z)/22:6(4Z,7Z,10Z,13Z,16Z,19Z)/18:1(11Z)) (SMP0080293); Cardiolipin Biosynthesis CL(22:5(7Z,10Z,13Z,16Z,19Z)/18:1(9Z)/22:6(4Z,7Z,10Z,13Z,16Z,19Z)/18:1(9Z)) (SMP0080294); Cardiolipin Biosynthesis CL(22:5(7Z,10Z,13Z,16Z,19Z)/18:1(9Z)/22:6(4Z,7Z,10Z,13Z,16Z,19Z)/22:5(4Z,7Z,10Z,13Z,16Z)) (SMP0080295); Cardiolipin Biosynthesis CL(22:5(7Z,10Z,13Z,16Z,19Z)/18:1(9Z)/22:6(4Z,7Z,10Z,13Z,16Z,19Z)/22:5(7Z,10Z,13Z,16Z,19Z)) (SMP0080296); Cardiolipin Biosynthesis CL(22:5(7Z,10Z,13Z,16Z,19Z)/18:1(9Z)/22:6(4Z,7Z,10Z,13Z,16Z,19Z)/22:6(4Z,7Z,10Z,13Z,16Z,19Z)) (SMP0080297); Cardiolipin Biosynthesis CL(22:5(7Z,10Z,13Z,16Z,19Z)/18:2(9Z,12Z)/18:2(9Z,12Z)/18:1(11Z)) (SMP0080298); Cardiolipin Biosynthesis CL(22:5(7Z,10Z,13Z,16Z,19Z)/18:2(9Z,12Z)/18:2(9Z,12Z)/18:1(9Z)) (SMP0080299); Cardiolipin Biosynthesis CL(22:5(7Z,10Z,13Z,16Z,19Z)/18:2(9Z,12Z)/22:5(7Z,10Z,13Z,16Z,19Z)/18:2(9Z,12Z)) (SMP0080300); Cardiolipin Biosynthesis CL(22:5(7Z,10Z,13Z,16Z,19Z)/18:2(9Z,12Z)/22:5(7Z,10Z,13Z,16Z,19Z)/20:4(5Z,8Z,11Z,14Z)) (SMP0080301); Cardiolipin Biosynthesis CL(22:5(7Z,10Z,13Z,16Z,19Z)/18:2(9Z,12Z)/22:5(7Z,10Z,13Z,16Z,19Z)/22:5(4Z,7Z,10Z,13Z,16Z)) (SMP0080302); Cardiolipin Biosynthesis CL(22:5(7Z,10Z,13Z,16Z,19Z)/18:2(9Z,12Z)/22:5(7Z,10Z,13Z,16Z,19Z)/22:5(7Z,10Z,13Z,16Z,19Z)) (SMP0080303); Cardiolipin Biosynthesis CL(22:5(7Z,10Z,13Z,16Z,19Z)/18:2(9Z,12Z)/22:5(7Z,10Z,13Z,16Z,19Z)/22:6(4Z,7Z,10Z,13Z,16Z,19Z)) (SMP0080304); Cardiolipin Biosynthesis CL(22:5(7Z,10Z,13Z,16Z,19Z)/18:2(9Z,12Z)/22:6(4Z,7Z,10Z,13Z,16Z,19Z)/18:2(9Z,12Z)) (SMP0080305); Cardiolipin Biosynthesis CL(22:5(7Z,10Z,13Z,16Z,19Z)/18:2(9Z,12Z)/22:6(4Z,7Z,10Z,13Z,16Z,19Z)/22:5(4Z,7Z,10Z,13Z,16Z)) (SMP0080306); Cardiolipin Biosynthesis CL(22:5(7Z,10Z,13Z,16Z,19Z)/18:2(9Z,12Z)/22:6(4Z,7Z,10Z,13Z,16Z,19Z)/22:5(7Z,10Z,13Z,16Z,19Z)) (SMP0080307); Cardiolipin Biosynthesis CL(22:5(7Z,10Z,13Z,16Z,19Z)/18:2(9Z,12Z)/22:6(4Z,7Z,10Z,13Z,16Z,19Z)/22:6(4Z,7Z,10Z,13Z,16Z,19Z)) (SMP0080308); Cardiolipin Biosynthesis CL(22:5(7Z,10Z,13Z,16Z,19Z)/20:4(5Z,8Z,11Z,14Z)/22:5(7Z,10Z,13Z,16Z,19Z)/20:4(5Z,8Z,11Z,14Z)) (SMP0080309); Cardiolipin Biosynthesis CL(22:5(7Z,10Z,13Z,16Z,19Z)/20:4(5Z,8Z,11Z,14Z)/22:5(7Z,10Z,13Z,16Z,19Z)/22:5(4Z,7Z,10Z,13Z,16Z)) (SMP0080310); Cardiolipin Biosynthesis CL(22:5(7Z,10Z,13Z,16Z,19Z)/20:4(5Z,8Z,11Z,14Z)/22:5(7Z,10Z,13Z,16Z,19Z)/22:5(7Z,10Z,13Z,16Z,19Z)) (SMP0080311); Cardiolipin Biosynthesis CL(22:5(7Z,10Z,13Z,16Z,19Z)/20:4(5Z,8Z,11Z,14Z)/22:5(7Z,10Z,13Z,16Z,19Z)/22:6(4Z,7Z,10Z,13Z,16Z,19Z)) (SMP0080312); Cardiolipin Biosynthesis CL(22:5(7Z,10Z,13Z,16Z,19Z)/20:4(5Z,8Z,11Z,14Z)/22:6(4Z,7Z,10Z,13Z,16Z,19Z)/20:4(5Z,8Z,11Z,14Z)) (SMP0080313); Cardiolipin Biosynthesis CL(22:5(7Z,10Z,13Z,16Z,19Z)/20:4(5Z,8Z,11Z,14Z)/22:6(4Z,7Z,10Z,13Z,16Z,19Z)/22:5(4Z,7Z,10Z,13Z,16Z)) (SMP0080314); Cardiolipin Biosynthesis CL(22:5(7Z,10Z,13Z,16Z,19Z)/20:4(5Z,8Z,11Z,14Z)/22:6(4Z,7Z,10Z,13Z,16Z,19Z)/22:5(7Z,10Z,13Z,16Z,19Z)) (SMP0080315); Cardiolipin Biosynthesis CL(22:5(7Z,10Z,13Z,16Z,19Z)/20:4(5Z,8Z,11Z,14Z)/22:6(4Z,7Z,10Z,13Z,16Z,19Z)/22:6(4Z,7Z,10Z,13Z,16Z,19Z)) (SMP0080316); Cardiolipin Biosynthesis CL(22:5(7Z,10Z,13Z,16Z,19Z)/22:5(4Z,7Z,10Z,13Z,16Z)/22:5(7Z,10Z,13Z,16Z,19Z)/22:5(4Z,7Z,10Z,13Z,16Z)) (SMP0080317); Cardiolipin Biosynthesis CL(22:5(7Z,10Z,13Z,16Z,19Z)/22:5(4Z,7Z,10Z,13Z,16Z)/22:5(7Z,10Z,13Z,16Z,19Z)/22:5(7Z,10Z,13Z,16Z,19Z)) (SMP0080318); Cardiolipin Biosynthesis CL(22:5(7Z,10Z,13Z,16Z,19Z)/22:5(4Z,7Z,10Z,13Z,16Z)/22:5(7Z,10Z,13Z,16Z,19Z)/22:6(4Z,7Z,10Z,13Z,16Z,19Z)) (SMP0080319); Cardiolipin Biosynthesis CL(22:5(7Z,10Z,13Z,16Z,19Z)/22:5(4Z,7Z,10Z,13Z,16Z)/22:6(4Z,7Z,10Z,13Z,16Z,19Z)/16:0) (SMP0080320); Cardiolipin Biosynthesis CL(22:5(7Z,10Z,13Z,16Z,19Z)/22:5(4Z,7Z,10Z,13Z,16Z)/22:6(4Z,7Z,10Z,13Z,16Z,19Z)/16:1(9Z)) (SMP0080321); Cardiolipin Biosynthesis CL(22:5(7Z,10Z,13Z,16Z,19Z)/22:5(4Z,7Z,10Z,13Z,16Z)/22:6(4Z,7Z,10Z,13Z,16Z,19Z)/18:0) (SMP0080322); Cardiolipin Biosynthesis CL(22:5(7Z,10Z,13Z,16Z,19Z)/22:5(4Z,7Z,10Z,13Z,16Z)/22:6(4Z,7Z,10Z,13Z,16Z,19Z)/18:1(11Z)) (SMP0080323); Cardiolipin Biosynthesis CL(22:5(7Z,10Z,13Z,16Z,19Z)/22:5(4Z,7Z,10Z,13Z,16Z)/22:6(4Z,7Z,10Z,13Z,16Z,19Z)/18:1(9Z)) (SMP0080324); Cardiolipin Biosynthesis CL(22:5(7Z,10Z,13Z,16Z,19Z)/22:5(4Z,7Z,10Z,13Z,16Z)/22:6(4Z,7Z,10Z,13Z,16Z,19Z)/18:2(9Z,12Z)) (SMP0080325); Cardiolipin Biosynthesis CL(22:5(7Z,10Z,13Z,16Z,19Z)/22:5(4Z,7Z,10Z,13Z,16Z)/22:6(4Z,7Z,10Z,13Z,16Z,19Z)/20:4(5Z,8Z,11Z,14Z)) (SMP0080326); Cardiolipin Biosynthesis CL(22:5(7Z,10Z,13Z,16Z,19Z)/22:5(4Z,7Z,10Z,13Z,16Z)/22:6(4Z,7Z,10Z,13Z,16Z,19Z)/22:5(4Z,7Z,10Z,13Z,16Z)) (SMP0080327); Cardiolipin Biosynthesis CL(22:5(7Z,10Z,13Z,16Z,19Z)/22:5(4Z,7Z,10Z,13Z,16Z)/22:6(4Z,7Z,10Z,13Z,16Z,19Z)/22:5(7Z,10Z,13Z,16Z,19Z)) (SMP0080328); Cardiolipin Biosynthesis CL(22:5(7Z,10Z,13Z,16Z,19Z)/22:5(4Z,7Z,10Z,13Z,16Z)/22:6(4Z,7Z,10Z,13Z,16Z,19Z)/22:6(4Z,7Z,10Z,13Z,16Z,19Z)) (SMP0080329); Cardiolipin Biosynthesis CL(22:5(7Z,10Z,13Z,16Z,19Z)/22:5(7Z,10Z,13Z,16Z,19Z)/22:5(7Z,10Z,13Z,16Z,19Z)/22:5(7Z,10Z,13Z,16Z,19Z)) (SMP0080330); Cardiolipin Biosynthesis CL(22:5(7Z,10Z,13Z,16Z,19Z)/22:5(7Z,10Z,13Z,16Z,19Z)/22:5(7Z,10Z,13Z,16Z,19Z)/22:6(4Z,7Z,10Z,13Z,16Z,19Z)) (SMP0080331); Cardiolipin Biosynthesis CL(22:5(7Z,10Z,13Z,16Z,19Z)/22:5(7Z,10Z,13Z,16Z,19Z)/22:6(4Z,7Z,10Z,13Z,16Z,19Z)/16:0) (SMP0080332); Cardiolipin Biosynthesis CL(22:5(7Z,10Z,13Z,16Z,19Z)/22:5(7Z,10Z,13Z,16Z,19Z)/22:6(4Z,7Z,10Z,13Z,16Z,19Z)/16:1(9Z)) (SMP0080333); Cardiolipin Biosynthesis CL(22:5(7Z,10Z,13Z,16Z,19Z)/22:5(7Z,10Z,13Z,16Z,19Z)/22:6(4Z,7Z,10Z,13Z,16Z,19Z)/18:0) (SMP0080334); Cardiolipin Biosynthesis CL(22:5(7Z,10Z,13Z,16Z,19Z)/22:5(7Z,10Z,13Z,16Z,19Z)/22:6(4Z,7Z,10Z,13Z,16Z,19Z)/18:1(11Z)) (SMP0080335); Cardiolipin Biosynthesis CL(22:5(7Z,10Z,13Z,16Z,19Z)/22:5(7Z,10Z,13Z,16Z,19Z)/22:6(4Z,7Z,10Z,13Z,16Z,19Z)/18:1(9Z)) (SMP0080336); Cardiolipin Biosynthesis CL(22:5(7Z,10Z,13Z,16Z,19Z)/22:5(7Z,10Z,13Z,16Z,19Z)/22:6(4Z,7Z,10Z,13Z,16Z,19Z)/18:2(9Z,12Z)) (SMP0080337); Cardiolipin Biosynthesis CL(22:5(7Z,10Z,13Z,16Z,19Z)/22:5(7Z,10Z,13Z,16Z,19Z)/22:6(4Z,7Z,10Z,13Z,16Z,19Z)/20:4(5Z,8Z,11Z,14Z)) (SMP0080338); Cardiolipin Biosynthesis CL(22:5(7Z,10Z,13Z,16Z,19Z)/22:5(7Z,10Z,13Z,16Z,19Z)/22:6(4Z,7Z,10Z,13Z,16Z,19Z)/22:5(4Z,7Z,10Z,13Z,16Z)) (SMP0080339); Cardiolipin Biosynthesis CL(22:5(7Z,10Z,13Z,16Z,19Z)/22:5(7Z,10Z,13Z,16Z,19Z)/22:6(4Z,7Z,10Z,13Z,16Z,19Z)/22:5(7Z,10Z,13Z,16Z,19Z)) (SMP0080340); Cardiolipin Biosynthesis CL(22:5(7Z,10Z,13Z,16Z,19Z)/22:5(7Z,10Z,13Z,16Z,19Z)/22:6(4Z,7Z,10Z,13Z,16Z,19Z)/22:6(4Z,7Z,10Z,13Z,16Z,19Z)) (SMP0080341); Cardiolipin Biosynthesis CL(22:5(7Z,10Z,13Z,16Z,19Z)/22:6(4Z,7Z,10Z,13Z,16Z,19Z)/22:5(7Z,10Z,13Z,16Z,19Z)/22:6(4Z,7Z,10Z,13Z,16Z,19Z)) (SMP0080342); Cardiolipin Biosynthesis CL(22:5(7Z,10Z,13Z,16Z,19Z)/22:6(4Z,7Z,10Z,13Z,16Z,19Z)/22:6(4Z,7Z,10Z,13Z,16Z,19Z)/16:0) (SMP0080343); Cardiolipin Biosynthesis CL(22:5(7Z,10Z,13Z,16Z,19Z)/22:6(4Z,7Z,10Z,13Z,16Z,19Z)/22:6(4Z,7Z,10Z,13Z,16Z,19Z)/16:1(9Z)) (SMP0080344); Cardiolipin Biosynthesis CL(22:5(7Z,10Z,13Z,16Z,19Z)/22:6(4Z,7Z,10Z,13Z,16Z,19Z)/22:6(4Z,7Z,10Z,13Z,16Z,19Z)/18:0) (SMP0080345); Cardiolipin Biosynthesis CL(22:5(7Z,10Z,13Z,16Z,19Z)/22:6(4Z,7Z,10Z,13Z,16Z,19Z)/22:6(4Z,7Z,10Z,13Z,16Z,19Z)/18:1(11Z)) (SMP0080346); Cardiolipin Biosynthesis CL(22:5(7Z,10Z,13Z,16Z,19Z)/22:6(4Z,7Z,10Z,13Z,16Z,19Z)/22:6(4Z,7Z,10Z,13Z,16Z,19Z)/18:1(9Z)) (SMP0080347); Cardiolipin Biosynthesis CL(22:5(7Z,10Z,13Z,16Z,19Z)/22:6(4Z,7Z,10Z,13Z,16Z,19Z)/22:6(4Z,7Z,10Z,13Z,16Z,19Z)/18:2(9Z,12Z)) (SMP0080348); Cardiolipin Biosynthesis CL(22:5(7Z,10Z,13Z,16Z,19Z)/22:6(4Z,7Z,10Z,13Z,16Z,19Z)/22:6(4Z,7Z,10Z,13Z,16Z,19Z)/20:4(5Z,8Z,11Z,14Z)) (SMP0080349); Cardiolipin Biosynthesis CL(22:5(7Z,10Z,13Z,16Z,19Z)/22:6(4Z,7Z,10Z,13Z,16Z,19Z)/22:6(4Z,7Z,10Z,13Z,16Z,19Z)/22:5(4Z,7Z,10Z,13Z,16Z)) (SMP0080350); Cardiolipin Biosynthesis CL(22:5(7Z,10Z,13Z,16Z,19Z)/22:6(4Z,7Z,10Z,13Z,16Z,19Z)/22:6(4Z,7Z,10Z,13Z,16Z,19Z)/22:5(7Z,10Z,13Z,16Z,19Z)) (SMP0080351)